15-dehydro-13,14-dihydro-prostaglandin E3 (cpd48096) in ModelSEED biochemistry

formula C20H29O5, charge -1, mass 349.446; SMILES CC/C=C\CC(=O)CC[C@H]1[C@H](O)CC(=O)[C@@H]1C/C=C\CCCC(=O)[O-]; InChIKey VKWJBMGPOJGGEH-CULIAQGUSA-M

Synonyms: 13,14-dihydro-15-keto-PGE3; 13,14-dihydro-15-keto-prostaglandin E3

MetaCyc CPD-26014

Formed in:
- Acceptor + 13,14-dihydro-prostaglandin E3 <=> Donor-H2 + 15-dehydro-13,14-dihydro-prostaglandin E3 (rxn60545)
Consumed in:
- NAD-P-OR-NOP + 15-dehydro-13,14-dihydro-prostaglandin E3 <=> H+ + NADH-P-OR-NOP + 15-dehydro-prostaglandin E3 (rxn59782)